Pip4k2c, phosphatidylinositol-5-phosphate 4-kinase, type II, gamma (Rattus norvegicus)
============================================================

Lipid-related gene in the LIPID MAPS Proteome Database (LMP012905). Gene ID 140607. UniProt O88370.

Synonyms: Pip5k2c;
Map Location: 7q22
EC Number: 2.7.1.149
Summary: may play a role in phosphatidylinositol bisphosphate synthesis in the endoplasmic reticulum; has similarity to phosphatidylinositol 5-phosphate 4-kinase IIalpha and IIbeta isoforms [RGD, Feb 2006]
Catalytic Activity: ATP + 1-phosphatidyl-1D-myo-inositol 5- phosphate = ADP + 1-phosphatidyl-1D-myo-inositol 4,5-bisphosphate.
Function: May play an important role in the production of Phosphatidylinositol bisphosphate (PIP2), in the endoplasmic reticulum
Ptm: Phosphorylated
Similarity: Contains 1 PIPK domain. {ECO:0000255 PROSITE- ProRule:PRU00781}.
Subcellular Location: Cytoplasm. Membrane. Note=Mostly found in the cytosol and surrounding plasma membrane. However, its presence in the endoplasmic reticulum seems to be a prerequisite for PIP2 synthesis.
Tissue Specificity: Widely expressed, with the most abundant expression in kidney
KEGG pathways: Inositol phosphate metabolism; Phosphatidylinositol signaling system; Regulation of actin cytoskeleton
GO function: 1-phosphatidylinositol-4-phosphate 5-kinase activity (IDA); 1-phosphatidylinositol-5-phosphate 4-kinase activity (IEA); ATP binding (IEA)
GO process: phosphatidylinositol biosynthetic process (NAS); phosphatidylinositol phosphorylation (IDA)
GO component: endoplasmic reticulum (IDA); membrane (IEA)
Domains: Phosphatidylinositol-4-phosphate 5-kinase; Phosphatidylinositol-4-phosphate 5-kinase, C-terminal; Phosphatidylinositol-4-phosphate 5-kinase, N-terminal domain; Phosphatidylinositol-4-phosphate 5-kinase, core; Phosphatidylinositol-4-phosphate 5-kinase, core, subgroup